An enzyme

Reaction:
  GDP-alpha-D-mannose + undecaprenyl phosphate = GDP + D-mannosyl-1-phosphoundecaprenol

Reactions in KEGG:
  GDP-mannose + di-trans,poly-cis-Undecaprenyl phosphate <=> GDP + D-Mannosyl-1-phosphoundecaprenol (R07257)

Substrates:
  GDP-alpha-D-mannose; undecaprenyl phosphate

Products:
  GDP; D-mannosyl-1-phosphoundecaprenol

The enzyme described above: undecaprenyl-phosphate mannosyltransferase
EC 2.4.1.54
Class: Transferases > Glycosyltransferases > Hexosyltransferases
Systematic name: GDP-alpha-D-mannose:undecaprenyl-phosphate D-mannosyltransferase
Also called: guanosine diphosphomannose-undecaprenyl phosphate mannosyltransferase; GDP mannose-undecaprenyl phosphate mannosyltransferase; GDP-D-mannose:lipid phosphate transmannosylase; GDP-mannose:undecaprenyl-phosphate D-mannosyltransferase

Comment:
  Requires phosphatidylglycerol.

History:
  EC 2.4.1.54 created 1972

References:
  Lahav M et al. Studies on the biosynthesis of mannan in Micrococcus lysodeikticus. II. The enzymatic synthesis of mannosyl-l-phosphoryl-undecaprenol. J Biol Chem 244:5890-8 (1969) PMID:5350943
  Rush JS and Waechter CJ. Partial purification of mannosylphosphorylundecaprenol synthase from Micrococcus  luteus: a useful enzyme for the biosynthesis of a variety of mannosylphosphorylpolyisoprenol products. Methods Mol Biol 347:13-30 (2006) PMID:17072001
